Organism: Saccharomyces cerevisiae S288C
Source: YeastPathways SGD 22.5

Reaction steps:
1. β-D-fructofuranose 6-phosphate + L-glutamine <=> D-glucosamine 6-phosphate + L-glutamate (EC 2.6.1.16)
   enzyme: glucoseamine-6-phosphate synthase, encoded by GFA1 (YKL104C)
   enzyme: putative glutamine--fructose-6-phosphate transaminase, encoded by YMR084W
2. D-glucosamine 6-phosphate + acetyl-CoA => N-acetyl-D-glucosamine 6-phosphate + H+ + coenzyme A (EC 2.3.1.4)
   enzyme: glucosamine-6-phosphate N-acetyltransferase, encoded by GNA1 (YFL017C); Km acetyl-CoA 228 µM, D-glucosamine 6-phosphate 124 µM; evidence: experimental, PMID 9867860, 11278591. Note: The yeast enzyme is specific for glucosamine-6-phosphate and acetyl-CoA as substrates. Reviewed in [PMID 16408321]. In Saccharomyces cerevisiae the enzyme is essential and deletion of its encoding gene is lethal [PMID 9867860].  Kinetic values given are for the wild-type, recombinant glucosamine-6-phosphate N-acetyltransferase 1 from Saccharomyces cerevisiae expressed in Escherichia coli as a glutathione S-transferase fusion protein [PMID 9867860].
3. N-acetyl-D-glucosamine 6-phosphate => N-acetyl-α-D-glucosamine 1-phosphate (EC 5.4.2.3)
   enzyme: N-acetylglucosamine-phosphate mutase, encoded by PCM1 (YEL058W); evidence: experimental, PMID 8174553. Note: Phosphoacetylglucosamine mutase catalyzes the interconversion of N-acetylglucosamine-6-phosphate and N-acetylglucosamine-1-phosphate. Overexpression of gene AGM1 on a multi-copy plasmid in Saccharomyces cerevisiae followed by assay of N-acetylglucosamine-phosphate mutase activity in crude extracts demonstrated its identity [PMID 8174553].
4. H+ + N-acetyl-α-D-glucosamine 1-phosphate + UTP => UDP-N-acetyl-α-D-glucosamine + diphosphate (EC 2.7.7.23)
   enzyme: UDP-N-acetylglucosamine pyrophosphorylase, encoded by QRI1 (YDL103C); evidence: experimental, PMID 9603950. Note: Purified, recombinant UDP-N-acetylglucosamine pyrophosphorylase expressed as a glutathione S-transferase fusion protein was shown to catalyze the UTP-dependent conversion of N-acetylglucosamine-1-phosphate to UDP-N-acetylglucosamine. ATP, GTP, and CTP were not substrates for the reaction. Other substrates not utilized included N-acetylglucosamine-6-phosphate, galzctose-1-phosphate, and mannose-1-phosphate. However, the enzyme could use glucose-1-phosphate with much less efficiency [PMID 9603950].

Genes (5): GFA1, YMR084W, GNA1, PCM1, QRI1

This is the pathway UDP-N-acetylglucosamine biosynthesis

Identifier: UDPNAGSYN-YEAST-PWY
Synonyms: UDP-GlcNAc biosynthesis
Pathway class: Amide, Amidine, Amine, and Polyamine Biosynthesis
Linked pathways: UDP-N-acetyl-α-D-glucosamine -> chitin biosynthesis
Evidence: experimental
References: PMID 2656689, 9867860, 8174553, 9603950, 16408321, 23135325

Summary:
UDP-N-acetyl-D-glucosamine (UDP-GlcNAc) is a sugar nucleotide utilized for the biosynthesis of chitin, a major structural polysaccharide in the yeast cell wall. UDP-GlcNAc also provides GlcNAc moieties for N-linked glycosylation of proteins and for the biosynthesis of glycosylphosphatidylinositol (GPI), a lipid anchor involved in tethering proteins to the cell membrane. Synthesis of UDP-GlcNAc is an essential process in S. cerevisiae; conditional depletion of several of the enzymes in the pathway (Gna1p, Pcm1p, Qri1p) results in aberrant cell morphology and increased cell lysis.

In S. cerevisiae, UDP-GlcNAc is synthesized in four steps from fructose-6-phosphate (F6P). First, F6P is converted to glucosamine-6-phosphate (GlcN6P) by glutamine:fructose-6-phosphate amidotransferase (GFAT). Second, GlcN6P is N-acetylated by GlcN6P acetyltransferase (Gna1p). This forms GlcNAc-6-P, which in the third step of the pathway is isomerized to GlcNAc-1-P by phosphoacetylglucosamine mutase (Pcm1p). Finally, GlcNAc-1-P is condensed with UTP via UDP-GlcNAc pyrophosphorylase (Qri1p), yielding UDP-GlcNAc. The UDP-GlcNAc biosynthesis pathway described in yeast occurs similarly in other eukaryotes, however in the bacterial pathway GlcN-6-P is initially isomerized to GlcN-1-P prior to N-acetylation.

References: [PMID 23135325][PMID 9867860][PMID 16408321]
